# IscR regulon

Organism: Photorhabdus luminescens subsp. laumondii TTO1
Source: RegPrecise 3
Regulator type: Transcription factor
Regulation mode: activator (repressor)
Size: 10 genes in 3 operons
Method: comparative genomics reconstruction; positions are relative to the first gene's start codon

Regulated operons:
- nfuA. Site: ATAACCAACTATAGCAGTCAACTAT at -37 (score 6.3). Genes: nfuA (plu0198): NfuA Fe-S protein maturation.
- erpA. Site: AAACTTGAACGAACTAATCAGGTAT at -105 (score 5.2). Genes: erpA (plu0904): ErpA, essential respiratory protein A / probable iron binding protein from the HesB_IscA_SufA family.
- iscR-iscS-iscU-iscA-hscB-hscA-fdx-yfhJ. Sites: ATAGTTGAGTAAATTACTAGGTTAA at -90 (score 5.4); ATAGTTGACTAAAATACTCAGGAAT at -65 (score 6.6). Genes: iscR (plu3284): Iron-sulfur cluster regulator IscR; iscS (plu3283): Cysteine desulfurase (EC 2.8.1.7), IscS subfamily; iscU (plu3282): Iron-sulfur cluster assembly scaffold protein IscU; iscA (plu3281): Iron binding protein IscA for iron-sulfur cluster assembly; hscB (plu3280): co-chaperone protein HscB; hscA (plu3279): Chaperone protein HscA; fdx (plu3278): ferredoxin, 2Fe-2S type, ISC system; yfhJ (plu3277): putative Fe-S cluster assembly protein.

Biological process: Iron-sulfur cluster biogenesis
Effector: Iron-sulfur cluster redox state
Regulator family: Rrf2
Regulator locus tag: plu3284
Regulog: IscR - Enterobacteriales
